RC complex
Organism: Bos taurus
Source: CORUM 5.0

Subunits:
PCNA
POLA1
POLA2
POLD1
POLD2
POLD3
POLD4
PRIM1
PRIM2
RFC1
RFC2
RFC3
RFC4
RFC5